Organism: Homo sapiens

Regulation collected from pathway and interaction resources:
FOXP3 (Forkhead box protein P3) regulates transcription of [this gene product] [HTRIdb; PMID 20554955]

Intercellular roles and location: intracellular

Target: QNG1
Identifier: Q5T6V5
Protein name: Queuosine 5'-phosphate N-glycosylase/hydrolase